Automatic matches of the figure's words to Homo sapiens gene names (unchecked): VCAM1, MIA, PIGF, TF, TLR4
Automatic matches of the figure's words to Mus musculus gene names (unchecked): Mia, Il1b, Pigf, H1, Tlr4, Cd1

Caption: Monocytes in sickle cell disease. Interaction of sickle red blood cells (RBC) with endothelial cells enhances cellular oxidant stress, resulting in increased transendothelial migration of blood monocytes. Suspected mechanisms of monocyte activation in sickle cell disease (SCD) involve hypoxemia, platelet-monocyte aggregates mediated by P-selectin/P-selectin glycoprotein ligand 1 interaction, RBC/reticulocyte-monocyte interactions, placental growth factor released from RBC and co-stimulation of toll-like receptor 4 by heme and lipopolysaccharide. SCD activated monocytes display increased expression of CD1, CD11b and tissue factor on their surfaces, as well as increased production of interleukin-1β and tumor necrosis factor-α. In turn, activated monocytes activate endothelial cells through the nuclear factor-κB pathway, resulting in enhanced expression of intercellular adhesion molecule 1, vascular cell adhesion molecule 1 and E-selectin. Patrolling monocytes uptake cellular debris derived from heme-exposed endothelial cells, thus leading to high expression of heme oxygenase-1. Patrolling monocytes also scavenge endothelium-adherent sickle RBC. HO-1: heme oxygenase-1; ICAM-1: intercellular adhesion molecule 1: IL1-β: interleukin 1 beta; LPS: lipopolysaccharide; Lu/BCAM: Lutheran/basal cell adhesion molecule; NF-κB: nuclear factor kappa B; PlGF: placental growth factor; PSGL-1: P-selectin glycoprotein ligand 1; TF: tissue factor; TLR4: toll-like receptor 4; TNF-α: tumor necrosis factor alpha; VCAM-1: vascular cell adhesion molecule 1.
Paper: Innate immune cells, major protagonists of sickle cell disease pathophysiology. Slimane Allali, et al. Haematologica. 2020 Feb;105(2):273-283. PMC7012475, F1
Pathway figure: Monocytes in sickle cell disease
